C1a-C2a:*-*:C1d-C2c; C1d-C2c:O1a-*:C1a+C1b+C2b-C2a+C1b+C2b
KEGG reaction class RC02836 (atom-type changes at the reaction centre, the different atoms and the matched atoms)

Substrate-product pairs
- Myrcene / (+)-Linalool

Reactions
- (+)-Linalool <=> Myrcene + H2O (R09702)

Pathways
- Monoterpenoid biosynthesis (rn00902)
- Biosynthesis of secondary metabolites (rn01110)

Orthologs
- linalool dehydratase / geraniol isomerase [EC:4.2.1.127 5.4.4.4] (K20614)
